Possible Homo sapiens genes, matched automatically to the figure's text: TNF, RELB, RELA

Caption: (Adapted from [20]). The canonical pathway (left) is induced by most physiological NF-κB stimuli and is represented here by TNF, and IL-1 signaling. Stimulation of the corresponding receptor activates the IKK complex (IKKα, IKKβ, and NEMO), leading to IκBα phosphorylation in an IKK-dependent manner. This triggers IκBα polyubiquitination and degradation, freeing RelA (p65):p50 heterodimer to translocate into nucleus and activate target gene expression. The non-canonical pathway (right), induced by selective cytokines such as CD40L and BAFF, depends on NIK-mediated activation of IKKα. IKKα phosphorylates p100, promoting its partial processing into p52 and forming transcriptionally active RelB:p52 complexes that translocate to the nucleus to drive target gene expression
Paper: Celebrating the 40-Year Milestone: NF-ĸB in Oncoimmunity. Faranak Alipourgivi, et al. Cancer Lett. 2026 Jan 01;636(NA). PMC12664124, F3
Pathway figure: The canonical and non-canonical NFKB pathways
